resveratrol-4'-O-glucuronide
Homo sapiens, Comparative Toxicogenomics Database, MeSH C499731

Interactions in context:
- ABCC3 protein results in increased transport of resveratrol-4'-O-glucuronide (PMID 19114588)
- resveratrol-4'-O-glucuronide inhibits the reaction [ABCC3 protein results in increased transport of estradiol-17 beta-glucuronide] (PMID 19114588)
- ABCG2 protein results in increased transport of resveratrol-4'-O-glucuronide (PMID 19114588)
- resveratrol-4'-O-glucuronide inhibits the reaction [ABCG2 protein results in increased transport of Methotrexate] (PMID 19114588)
